COL2A1 (Homo sapiens): relations recorded in Comparative Toxicogenomics Database
This database curates links between chemicals and genes. Its gene-to-gene pairs are inferred by rule, often only because both genes are linked to the same chemical, so the cited papers may not show a direct effect.

COL2A1 has its expression controlled by BMP2; ELF3 [PMID 34250664]; HMOX1 [PMID 23406266]; IL1A; IL1B [PMID 23406266, 26526931]; ITCH [PMID 35385713]; JAG1 [PMID 35385713]; NOG [PMID 27188386]; PTH [PMID 27608943]; TGFB3 [PMID 26526931]; TNF.
COL2A1 is affected by 2,2',4,4'-Tetrabromodiphenyl ether [PMID 31675489]; 2,3,7,8-tetrachlorodibenzodioxine [PMID 20106945, 21570461, 21632981, 22020769, 31887333]; 2,4,6-tribromophenol [PMID 31675489]; 2,4-dibromophenyl 2,4,6-tribromophenyl ether [PMID 31675489]; 3,3',5,5'-tetrabromobisphenol A [PMID 31675489]; 4,4'-sulfonyldiphenol [PMID 31601247]; 5-fluorouracil [PMID 24737281]; Benzo[k]fluoranthene [PMID 21635667]; Chitosamine [PMID 16300972, 17337215, 18321735]; Dulaglutide [PMID 32004530]; Glucosamine [PMID 16300972, 17337215, 18321735]; Indeno[1,2,3-cd]pyrene [PMID 21635667]; L-ascorbic acid [PMID 214345, 1323838, 2537773, 2543975, 3227018, 4346946 and 16 more]; Resveratrol [PMID 17404069, 19889203, 23557933, 26526931]; S-(1,2-dichlorovinyl)-L-cysteine [PMID 35811015]; all-trans-retinoic acid [PMID 21934132]; arsenite(3-) [PMID 23974009]; benzo[a]pyrene [PMID 20106945, 21567390, 21569818, 21632981, 21871943, 26238291 and 2 more]; benzo[e]pyrene [PMID 30157460]; berberine [PMID 26478571]; bisphenol A [PMID 30903817, 31675489]; curcumin [PMID 18321735, 19889203]; cyclosporin A [PMID 20106945, 21632981, 25562108]; decabromodiphenyl ether [PMID 31675489]; dexamethasone [PMID 17502159, 25286332, 26526931, 27608943, 29329878, 34464682 and 1 more].
COL2A1 is affected by dioxygen [PMID 23406266]; dorsomorphin [PMID 27188386]; doxorubicin [PMID 30031762]; entinostat [PMID 26272509, 27188386]; ethyl methanesulfonate [PMID 23649840]; formaldehyde [PMID 23649840]; indometacin [PMID 24737281]; irigenin [PMID 34600870]; lipopolysaccharide [PMID 35385713, 35811015]; methapyrilene [PMID 30157460]; mifepristone [PMID 17584828]; phenylmercury acetate [PMID 27188386]; quercetin [PMID 21632981]; rotenone [PMID 29955902, 33512557, 36586010]; sodium dodecyl sulfate [PMID 31734321]; tetraphene [PMID 21635667]; trichostatin A [PMID 24935251]; triclosan [PMID 30510588]; urethane [PMID 28818685]; valproic acid [PMID 15901671, 19101580, 23042728, 27188386, 28001369, 29154799]; vorinostat [PMID 34250664].